Ketoconazole
Bos taurus, Comparative Toxicogenomics Database, MeSH D007654

Ketoconazole results in decreased activity of protein:
- CYP11B1 (PMID 15771425)

Ketoconazole results in increased expression of mRNA:
- CYP24A1 (PMID 17302875)

Ketoconazole results in decreased expression of mRNA:
- PTH (PMID 17302875)

Ketoconazole results in decreased expression of protein:
- PTH (PMID 17302875)

Interactions in context:
- Calcifediol promotes the reaction [Ketoconazole results in increased expression of CYP24A1 mRNA] (PMID 17302875)
- Calcitriol promotes the reaction [Ketoconazole results in increased expression of CYP24A1 mRNA] (PMID 17302875)
- Ketoconazole promotes the reaction [Calcitriol results in increased expression of CYP24A1 mRNA] (PMID 17302875)
- Ketoconazole promotes the reaction [seocalcitol analog results in increased expression of CYP24A1 mRNA] (PMID 17302875)
- Ketoconazole promotes the reaction [seocalcitol results in increased expression of CYP24A1 mRNA] (PMID 17302875)
- Ketoconazole promotes the reaction [Vitamin D analog results in increased expression of CYP24A1 mRNA] (PMID 17302875)
- seocalcitol analog promotes the reaction [Ketoconazole results in increased expression of CYP24A1 mRNA] (PMID 17302875)
- seocalcitol promotes the reaction [Ketoconazole results in increased expression of CYP24A1 protein] (PMID 17302875)
- Vitamin D analog promotes the reaction [Ketoconazole results in increased expression of CYP24A1 mRNA] (PMID 17302875)
- Calcifediol promotes the reaction [Ketoconazole results in decreased expression of PTH mRNA] (PMID 17302875)
- Calcifediol promotes the reaction [Ketoconazole results in decreased expression of PTH protein] (PMID 17302875)
- Calcitriol promotes the reaction [Ketoconazole results in decreased expression of PTH mRNA] (PMID 17302875)
- Calcitriol promotes the reaction [Ketoconazole results in decreased expression of PTH protein] (PMID 17302875)
- Ketoconazole promotes the reaction [Calcitriol results in decreased expression of PTH mRNA] (PMID 17302875)
- Ketoconazole promotes the reaction [Calcitriol results in decreased expression of PTH protein] (PMID 17302875)
- Ketoconazole promotes the reaction [seocalcitol analog results in decreased expression of PTH mRNA] (PMID 17302875)
- Ketoconazole promotes the reaction [seocalcitol analog results in decreased expression of PTH protein] (PMID 17302875)
- Ketoconazole promotes the reaction [seocalcitol results in decreased expression of PTH mRNA] (PMID 17302875)
- Ketoconazole promotes the reaction [seocalcitol results in decreased expression of PTH protein] (PMID 17302875)
- Ketoconazole promotes the reaction [Vitamin D analog results in decreased expression of PTH mRNA] (PMID 17302875)
- Ketoconazole promotes the reaction [Vitamin D analog results in decreased expression of PTH protein] (PMID 17302875)
- seocalcitol analog promotes the reaction [Ketoconazole results in decreased expression of PTH mRNA] (PMID 17302875)
- seocalcitol analog promotes the reaction [Ketoconazole results in decreased expression of PTH protein] (PMID 17302875)
- seocalcitol promotes the reaction [Ketoconazole results in decreased expression of PTH mRNA] (PMID 17302875)
- seocalcitol promotes the reaction [Ketoconazole results in decreased expression of PTH protein] (PMID 17302875)
- Vitamin D analog promotes the reaction [Ketoconazole results in decreased expression of PTH mRNA] (PMID 17302875)
- Vitamin D analog promotes the reaction [Ketoconazole results in decreased expression of PTH protein] (PMID 17302875)
- Ketoconazole inhibits the reaction [TNF protein results in increased export of Digoxin] (PMID 21104926)

Effects on cell and tissue processes:
- Ketoconazole inhibits the reaction [TNF protein results in decreased transepithelial transport], in Mammary Glands, Animal, Epithelial Cells, Cells, Cultured (PMID 21104926)
